Curated chemical-gene interactions, Comparative Toxicogenomics Database
Organism: Homo sapiens

The compound results in decreased phosphorylation of protein:
- EGFR, ERBB2 (PMID 28426875)

Interactions in context:
- the compound inhibits the reaction [bisphenol A results in increased phosphorylation of EGFR protein] (PMID 28426875)

Effects on cell and tissue processes:
- the compound inhibits the reaction [bisphenol A results in increased positive regulation of cell population proliferation], in Mammary Glands, Human, Cell Line, Tumor (PMID 28426875)
- [the compound results in decreased susceptibility to the compound] inhibits the reaction [bisphenol A results in increased positive regulation of cell population proliferation], in Mammary Glands, Human, Cell Line, Tumor (PMID 28426875)
- [bisphenol A results in decreased response to antineoplastic agent] which results in decreased susceptibility to the compound, in Mammary Glands, Human, Cell Line, Tumor (PMID 28426875)

Compound: GW 583340 (MeSH C551538)
